MNXR165833: 5'-acylphosphoadenosine hydrolase

Reaction: AMP + a carboxylate = a 5'-acylphosphoadenosine + H2O
Not balanced or not checked.
Compounds:
- AMP (MNXM728294; chebi:456215), C10H12N5O7P, charge -2, SMILES NC1=NC=NC2=C1N=CN2[C@@H]1O[C@H](COP(=O)([O-])[O-])[C@@H](O)[C@H]1O
- a carboxylate (MNXM739611; chebi:29067), CO2*, charge -1, SMILES [*]C(=O)[O-]
- a 5'-acylphosphoadenosine (MNXM729723; chebi:60043), C11H12N5O8P*, charge -1, SMILES [*]C(=O)OP(=O)([O-])OC[C@H]1O[C@@H](N2C=NC3=C2N=CN=C3N)[C@H](O)[C@@H]1O
- H2O (WATER; mnx:WATER), H2O, charge 0, SMILES [H]O[H]
EC numbers: 3.6.1.20 (5'-acylphosphoadenosine hydrolase)

The same reaction in each source database:
- Rhea 16837: a 5'-acylphosphoadenosine + H2O = a carboxylate + AMP + 2 H(+)
